Text mining of the figure suggests these Homo sapiens genes: PES1, COX11, COX10, COX15, COX7B, COX17, COX4I2, COX7A2, IL6, CHUK, COX8A, COX7B2, COX8C, COX7A1, COX5A, COX5B, TNF, COX4I1, IKBKG, COX6B1, COX6B2, COX6A2, IKBKB, COX6A1

Caption: ROS produced by gamma radiation deactivated the protein tyrosine phosphatase enzyme thereby activating RTK in an indirect, reversible manner. ROS also changed the intracellular redox potential and activated redox sensitive protein/kinase. At the end of this signaling pathway the redox sensitive transcription factor NF-κB translocated to nucleus and activated its dependent inflammatory genes. FA scavenged the ROS, thereby inhibiting the activation of RTK and translocation of NF-κB to nucleus and subsequent inflammatory gene expression.
Paper: Role of Ferulic Acid in the Amelioration of Ionizing Radiation Induced Inflammation: A Murine Model. Ujjal Das, et al. PLoS One. 2014;9(5):e97599. PMC4031149, Figure 15
Pathway figure: Role of Ferulic Acid in the Amelioration of Ionizing Radiation Induced Inflammation: A Murine Model
